Psap (MGI:MGI:97783)
GO-CAM causal activity model. Organism: Mus musculus.

Annotated activities:
- Psap has identical protein binding; input Psap [physical interaction: PMID 12867159]
- Psap has lipid antigen binding [direct assay: PMID 14684827]
- Psap acts causally upstream of or within nervous system process [mutant phenotype: PMID 9678511]
- Psap acts causally upstream of or within galactosylceramide catabolic process [mutant phenotype: PMID 11371512]
- Psap acts causally upstream of or within developmental growth (occurs in spleen) [mutant phenotype: PMID 11105903]
- Psap acts causally upstream of or within lipid metabolic process [direct assay: PMID 14684827]
- Psap acts causally upstream of or within cochlea development (occurs in organ of Corti) [mutant phenotype: PMID 17167097]
- Psap acts causally upstream of or within renal system development [mutant phenotype: PMID 15345707]
- Psap acts causally upstream of or within intracellular protein transport [mutant phenotype: PMID 17353235]
- Psap acts causally upstream of or within protein secretion [mutant phenotype: PMID 17353235]
- Psap acts causally upstream of or within regulation of MAPK cascade [mutant phenotype: PMID 11105903]
- Psap acts causally upstream of or within regulation of lipid metabolic process [mutant phenotype: PMID 18480170]
- Psap acts causally upstream of or within developmental growth (occurs in metanephros) [mutant phenotype: PMID 11105903]
- Psap acts causally upstream of or within cornified envelope assembly (occurs in epidermis) [mutant phenotype: PMID 24872419]
- Psap acts causally upstream of or within epithelial cell differentiation involved in prostate gland development (occurs in prostate epithelium; results in acquisition of features of epithelial cell) [mutant phenotype: PMID 11105903]
- Psap acts causally upstream of or within developmental growth (occurs in epididymis) [mutant phenotype: PMID 11105903]
- Psap acts causally upstream of or within neuromuscular process controlling balance [mutant phenotype: PMID 22326583]
- Psap acts causally upstream of or within ceramide metabolic process [mutant phenotype: PMID 15345707]
- Psap acts causally upstream of or within walking behavior [mutant phenotype: PMID 22326583]
- Psap acts causally upstream of or within corneocyte development [mutant phenotype: PMID 24872419]
- Psap acts causally upstream of or within prostate gland growth (occurs in prostate gland) [mutant phenotype: PMID 11105903]
- Psap acts causally upstream of or within obsolete cellular response to organic substance [mutant phenotype: PMID 18480170]
- Psap acts causally upstream of or within inclusion body assembly [mutant phenotype: PMID 9678511]
- Psap acts causally upstream of or within cerebellar Purkinje cell differentiation [mutant phenotype: PMID 15345707]
- Psap acts causally upstream of or within glycolipid metabolic process [mutant phenotype: PMID 12810822]
- Psap acts causally upstream of or within sphingolipid metabolic process [mutant phenotype: PMID 11371512]
- Psap acts causally upstream of or within antigen processing and presentation [mutant phenotype: PMID 14684827]
- Psap acts causally upstream of or within positive regulation of hydrolase activity [mutant phenotype: PMID 11371512]
- Psap acts causally upstream of or within lysosomal protein catabolic process [mutant phenotype: PMID 12813057]
- Psap acts causally upstream of or within developmental growth (occurs in seminal vesicle) [mutant phenotype: PMID 11105903]
- Psap acts causally upstream of or within myelination [mutant phenotype: PMID 11371512]
- Psap acts causally upstream of or within micturition [mutant phenotype: PMID 11371512]
- Psap acts causally upstream of or within sensory perception of sound [mutant phenotype: PMID 17167097]
- Psap acts causally upstream of or within NK T cell differentiation [mutant phenotype: PMID 14684827]
- Psap acts causally upstream of or within developmental growth (occurs in testis) [mutant phenotype: PMID 11105903]
- Psap acts causally upstream of or within glucosylceramide metabolic process [mutant phenotype: PMID 17353235]
- Psap has protease binding [sequence orthology: PMID 24872419]
- Psap has protein binding; input Chrna10; occurs in cochlear outer hair cell [physical interaction: PMID 17167097]
- Psap has protein binding; input Cd1d1 [physical interaction: PMID 14684827]
Other statements:
- Psap (located in aggresome) [direct assay: PMID 20498017]
- Psap (located in cytoplasm (part of vestibular ganglion)) [direct assay: PMID 22326583]
- Psap (located in cytoplasm) [direct assay: PMID 19732768]
- Psap (located in extracellular region) [direct assay: PMID 19732768]
- Psap (located in lysosome) [direct assay: PMID 12867159]
- Psap (located in mitochondrion (part of brain)) [high throughput direct assay: PMID 14651853]
- Psap (located in mitochondrion (part of heart)) [high throughput direct assay: PMID 14651853]
- Psap (located in mitochondrion (part of liver)) [high throughput direct assay: PMID 14651853]
- Psap (located in mitochondrion (part of metanephros)) [high throughput direct assay: PMID 14651853]
- Psap (part of protein-containing complex) [sequence orthology: PMID 20498017]